# Potassium cation
KEGG compound C00238
Also called: K+; Potassium(1+); Potassium ion

Properties:
- Formula: K
- Exact mass: 38.9637
- Mol weight: 39.10

Pathways:
- Two-component system (map02020)
- cGMP-PKG signaling pathway (map04022)
- cAMP signaling pathway (map04024)
- Plant hormone signal transduction (map04075)
- Cardiac muscle contraction (map04260)
- Adrenergic signaling in cardiomyocytes (map04261)
- Vascular smooth muscle contraction (map04270)
- NOD-like receptor signaling pathway (map04621)
- Circadian entrainment (map04713)
- Retrograde endocannabinoid signaling (map04723)
- Glutamatergic synapse (map04724)
- Cholinergic synapse (map04725)
- Serotonergic synapse (map04726)
- GABAergic synapse (map04727)
- Dopaminergic synapse (map04728)
- Olfactory transduction (map04740)
- Taste transduction (map04742)
- Phototransduction (map04744)
- Insulin secretion (map04911)
- Estrogen signaling pathway (map04915)
- Thyroid hormone synthesis (map04918)
- Thyroid hormone signaling pathway (map04919)
- Oxytocin signaling pathway (map04921)
- Renin secretion (map04924)
- Aldosterone synthesis and secretion (map04925)
- Cortisol synthesis and secretion (map04927)
- GnRH secretion (map04929)
- Type II diabetes mellitus (map04930)
- Cushing syndrome (map04934)
- Aldosterone-regulated sodium reabsorption (map04960)
- Endocrine and other factor-regulated calcium reabsorption (map04961)
- Proximal tubule bicarbonate reclamation (map04964)
- Collecting duct acid secretion (map04966)
- Salivary secretion (map04970)
- Gastric acid secretion (map04971)
- Pancreatic secretion (map04972)
- Carbohydrate digestion and absorption (map04973)
- Protein digestion and absorption (map04974)
- Bile secretion (map04976)
- Mineral absorption (map04978)
- Huntington disease (map05016)
- Spinocerebellar ataxia (map05017)
- Morphine addiction (map05032)
- Vibrio cholerae infection (map05110)
- Shigellosis (map05131)
- Pertussis (map05133)
- Human T-cell leukemia virus 1 infection (map05166)

Networks:
- Shigella (nt06182)
- Spinocerebellar ataxia (nt06462)
- NLR signaling (nt06521)

Comment:
- Same as: D08403

Cross-references:
- CAS: 24203-36-9
- PubChem: 3537
- ChEBI: 26216 29103
- PDB-CCD: K[PDBj]
- J-GLOBAL: J3.099F
